The mechanisms of the miR-449a tumor suppressive function in neuroblastoma cells
microRNA-449a functions as a tumor suppressor in neuroblastoma through inducing cell differentiation and cell cycle arrest. Zhenze Zhao, et al. RNA Biol. 2015 May;12(5):538-554. PMC4615578, F9

The mechanisms of the miR-449a tumor suppressive function in neuroblastoma cells. Our results support that miR-449a functions as a tumor suppressor in neuroblastoma through 2 molcular pathways: The cell differentiation pathway, which is mediated by down-regulating its direct targets MFAP4, PKP4 and TSEN15; The cell cycle pathway, which is mediated by down-regulating its direct targets CDK6 and LEF1. The induced cell differentiation and cell cycle arrest will result in reduced cell proliferation and increased cell apoptosis, which will lead to tumor growth arrest. However, it is possible that miR-449a also targets genes in the cell proliferation and apoptosis pathways that are independent of the cell cycle/differentiation-regulating pathways—this potential mechanism needs to be further investigated in the future.

Automatic matches of the figure's words to Homo sapiens gene names (unchecked): MFAP4, PKP4, TSEN15, CDK6, LEF1
